Organism: Bacillales
Source: RegPrecise 3
Regulator type: RNA regulatory element
Genomes: Bacillus clausii KSM-K16 (2 genes); Oceanobacillus iheyensis HTE831 (2 genes); Bacillus subtilis subsp. subtilis str. 168 (3 genes); Bacillus halodurans C-125 (2 genes); Bacillus licheniformis DSM 13 (3 genes); Bacillus pumilus SAFR-032 (2 genes); Paenibacillus sp. JDR-2 (2 genes); Bacillus amyloliquefaciens FZB42 (3 genes)

Regulated gene orthologs, most conserved first:
- ykkC (Quaternary ammonium compound-resistance protein sugE): 8 of 8 genomes (ABC3844, OB3264, BSU13090, BH0686, BLi01409, BPUM_1202, Pjdr2_5861, RBAM_012900)
- ykkD (Quaternary ammonium compound-resistance protein sugE): 8 of 8 genomes (ABC3843, OB3263, BSU13100, BH0685, BLi01410, BPUM_1203, Pjdr2_5862, RBAM_012910)
- yxkD (Membrane protein, putative): 3 of 8 genomes (BSU38840, BLi04161, RBAM_036060)

Regulog: ykkC-yxkD - Bacillales
Biological process: Multidrug resistance
Regulator family: RF00442
